Protein complexes predicted from mass spectrometry experiments, hu.MAP 3.0, confidence level 4 of 6 (1 is the highest)
Organism: Homo sapiens

Complex 09891.1: EIF5B, G3BP1, CAPRIN1, USP10, FOCAD, MTDH, PHF6, CCDC124, TMA16, LSG1, AVEN, RRBP1, NOB1, G3BP2, PA2G4
Complex 09892.1: HYCC2, GNPNAT1, CIMIP5, TXN2
Complex 09893.1: DDOST, DAD1, TUSC3, STT3B, LMF2
Complex 09894.1: DGKD, ZYG11A, FEZ1
Complex 09895.1: YLPM1, RBM6, RBM3, KHDRBS1, ZNF638, SAFB, CCDC70, RBM12B, PPHLN1, DDX17, RBMXL1, NCOA5, SLTM, KLF13
Complex 09896.1: YJU2B, METTL23, PRCC, SENP6, DNAJC17, CWC15, PRPF19
Complex 09897.1: PRORP, ATPAF1, TATDN1, MRM2
Complex 09898.1: UBAP2L, UBAP2, ZNF598
Complex 09899.1: MYO9A, SAMD3, DQX1
Complex 09900.1: IL2, IL17A, IL17RA
Complex 09901.1: TLCD2, SLC6A20, ATP8A1
Complex 09902.1: PHGDH, EPN2, CRTC2, CRTC3, EPN3, EPN1, NUMBL
Complex 09903.1: CRYBG2, NEIL3, C12orf57
Complex 09904.1: HLA-B, SLC25A6, HLA-DPA1, KDELR2, SLC7A5, TAP1, SLC1A5, MICOS13, RHBDD2, UQCC3, NDUFA11, SLC38A5, FAR1, SLC39A7, SLC35E1, YME1L1, VKORC1, SPNS1, SLC25A19, TECR, CISD1, SLC7A11
Complex 09905.1: EIF4A3, MAGOH, NKAPD1, MAGOHB, PNN, CCDC9
Complex 09906.1: MT-CO1, MT-CO2, COX6A1, COX4I1, COX6B1, COX5A
Complex 09907.1: MAP1B, HSPE1, MAP1A, NOXO1, CAPN10
Complex 09908.1: SCO1, ERCC2, ERCC3, ERCC5, GTF2H1, CDK7, CCNH, MNAT1, GTF2H2, GTF2H3, Q6P1K8, GTF2H5, GTF2H4
Complex 09909.1: ORC5, ORC2, CARTPT, ALKBH4, ORC3, LRWD1
Complex 09910.1: CST5, AKNAD1
Complex 09911.1: SERPINI2, SLC2A4, TEX30
